microRNA: hsa-miR-1237-5p
Species: Homo sapiens
Database: miRTarBase
Content: experimentally tested microRNA to target interactions; genes are those of the organism named

Weak evidence from HITS-CLIP, PMID 19536157 (3):
ELOF1, MAPK8IP2, NPBWR1

Weak evidence from HITS-CLIP, PMID 23313552 (1):
ATP6AP1

Weak evidence from HITS-CLIP, PMID 23824327 (6):
FAM151B LYRM4 ARHGAP18 PCDHB2 SHISA2 ARPC1B

Weak evidence from HITS-CLIP, PMID 28735896 (2):
MRNIP, ANKLE1

Weak evidence from PAR-CLIP, PMID 20371350 (4):
RUNX3, CERS1, CCDC71L, ONECUT3

Weak evidence from PAR-CLIP, PMID 21572407 (3):
- ENTPD5 (ectonucleoside triphosphate diphosphohydrolase 5)
- EVI5L (ecotropic viral integration site 5 like)
- TJAP1 (tight junction associated protein 1)

Weak evidence from PAR-CLIP, PMID 22012620 (3):
- ARGFX (arginine-fifty homeobox)
- BCL7A (BAF chromatin remodeling complex subunit BCL7A)
- SIGLEC12 (sialic acid binding Ig like lectin 12)

Weak evidence from PAR-CLIP, PMID 22100165 (1):
- CBARP (CACN subunit beta associated regulatory protein)

Weak evidence from PAR-CLIP, PMID 23446348 (2):
- RRP7A (ribosomal RNA processing 7 homolog A)
- ATG2A (autophagy related 2A)

Weak evidence from PAR-CLIP, PMID 23592263 (44):
EIF1, DDX39B, MYH11, H2AX, MSI1, PAX2, SIX5, KHSRP, WWP2, RASD1, RAB11B, BARHL1, NEUROD2, EIF5AL1, MIB2, INO80E, TBC1D28, SLC12A5, SIK1, STMN3, FEM1A, NFIX, MIDN, VGF, NRGN,
COX10, TACC3, THSD4, CS, GPAT4, STEAP3, WSCD1, FXYD1, MSN, TXLNA, MEN1, GNB2, QSOX2, HDGF, VPS51, RXRB, CALR, FARSA, NACC1

Weak evidence from PAR-CLIP, PMID 24398324 (2):
- ZNF385A (zinc finger protein 385A)
- SLC10A7 (solute carrier family 10 member 7)

Weak evidence from PAR-CLIP, PMID 26701625 (30):
- SPATA2 (spermatogenesis associated 2)
- FBRS (fibrosin)
- ZC3H7B (zinc finger CCCH-type containing 7B)
- EFNB1 (ephrin B1)
- ACVRL1 (activin A receptor like type 1)
- RPL28 (ribosomal protein L28)
- TFAP4 (transcription factor AP-4)
- WDR45B (WD repeat domain 45B)
- CTXN1 (cortexin 1)
- DGCR8 (DGCR8 microprocessor complex subunit)
- MAP1S (microtubule associated protein 1S)
- SBF1 (SET binding factor 1)
- GNAI2 (G protein subunit alpha i2)
- POLR2F (RNA polymerase II, I and III subunit F)
- CALM3 (calmodulin 3)
- SLC7A5 (solute carrier family 7 member 5)
- GMEB2 (glucocorticoid modulatory element binding protein 2)
- NCKAP5L (NCK associated protein 5 like)
- NDRG1 (N-myc downstream regulated 1)
- MRPL44 (mitochondrial ribosomal protein L44)
- HS6ST1 (heparan sulfate 6-O-sulfotransferase 1)
- CDKN1A (cyclin dependent kinase inhibitor 1A)
- CLU (clusterin)
- STX1A (syntaxin 1A)
- NACC2 (NACC family member 2)
- CBX6 (chromobox 6)
- SMOX (spermine oxidase)
- LSP1 (lymphocyte specific protein 1)
- SARS1 (seryl-tRNA synthetase 1)
- PRSS8 (serine protease 8)

Weak evidence from PAR-CLIP, PMID 27292025 (6):
ERCC1 G6PC3 GDE1 POGLUT3 SALL4 SLC10A3
